# GATA-binding protein, other eukaryote
KEGG ortholog K09184
Symbol: GATAF

Functional classification:
  KEGG Orthology (KO) > Brite Hierarchies > Protein families: genetic information processing > Transcription factors
  Transcription factors > Eukaryotic type > Zinc finger > Cys4 GATA-factors

Genes in model organisms:
  Saccharomyces cerevisiae (budding yeast): GLN3, GAT1, GZF3, DAL80
  Schizosaccharomyces pombe (fission yeast): gaf1, fep1

References:
  Lowry JA and Atchley WR. Molecular evolution of the GATA family of transcription factors: conservation within the DNA-binding domain. J Mol Evol 50:103-15 (2000) doi:10.1007/s002399910012
  Pelletier B et al. Fep1, an iron sensor regulating iron transporter gene expression in Schizosaccharomyces pombe. J Biol Chem 277:22950-8 (2002) doi:10.1074/jbc.M202682200
  Dabas N and Morschhauser J. Control of ammonium permease expression and filamentous growth by the GATA transcription factors GLN3 and GAT1 in Candida albicans. Eukaryot Cell 6:875-88 (2007) doi:10.1128/EC.00307-06
